VVS1 (SGD:S000000445)
Organism: Saccharomyces cerevisiae S288C
Type: Gene Ontology causal activity model

Annotated activities:
- VVS1 acts in transmembrane transport [PMID 17587872]
- VVS1 has transmembrane transporter activity [PMID 17587872]
Other statements:
- VVS1 (located in fungal-type vacuole membrane) [PMID 26928762]